# tig-3
Organism: Caenorhabditis elegans

Receptors in cell-cell communication lists:
daf-4 (Cell surface receptor daf-4): listed by Armingol 2022; TGF-B signaling; secreted; BMP to TGF-B-R; literature supported
sma-6 (Serine/threonine-protein kinase receptor sma-6): listed by Armingol 2022; TGF-B signaling; secreted; BMP to BMPRIB; literature supported